Organism: Plasmodium falciparum 3D7
Source: Malaria Parasite Metabolic Pathways (MPMP)

Roles in the map and the genes that fill them:
- PF3D7_1211000
- PF3D7_0317500: kinesin-5
- PF3D7_0319400: kinesin-8x
- PF3D7_0111000
- PF3D7_1245100: kinesin-13, putative
- PF3D7_1146700
- PF3D7_0724900: kinesin-20, putative

Pathway name: Different kinesins with different roles

Category: Cell-Cell Interactions > Motility
